Type: protein
Organism: Homo sapiens

Targets:
1. [this protein] down-regulates the activity of PRKACA by binding. PMID 26687711
2. [this protein] down-regulates the activity of PRKACB by binding. PMID 26687711

Regulator: PRKAR1A
Identifier: P10644
Protein name: cAMP-dependent protein kinase type I-alpha regulatory subunit